Regulon: LeuO regulon
Species: Photorhabdus luminescens subsp. laumondii TTO1
Database: RegPrecise 3
Effector: Guanosine 3',5'-bis(diphosphate)
Regulator family: LysR
Regulator locus tag: plu3672
Regulog: LeuO - Enterobacteriales
Regulator type: Transcription factor
Regulation mode: activator
Size: 7 genes in 2 operons
Method: comparative genomics reconstruction; positions are relative to the first gene's start codon

Regulated operons:
Operon cas3-casA-casB-casC-casD-casE
  Site: ATTATCTTTATTTAT at -242 (score 4.4)
  cas3 (plu0745): CRISPR-associated helicase
  casA (plu0746): CRISPR-associated protein CasA
  casB (plu0747): CRISPR-associated protein CasB
  casC (plu0748): CRISPR-associated protein CasC
  casD (plu0749): CRISPR-associated protein CasD
  casE (plu0750): CRISPR-associated protein CasE
Operon leuO
  Sites: ATTGGAATTATATAT at -223 (score 4.2); ATTGATCTCGTTAAT at -112 (score 4.7)
  leuO (plu3672): Dual transcriptional regulator LeuO, LysR family
